Organism: Homo sapiens

Subunits:
POU domain class 2-associating factor 1 (POU2AF1, UniProt Q16633). Transcriptional coactivator that specifically associates with either OCT1 or OCT2. It boosts the OCT1 mediated promoter activity and to a lesser extent, that of OCT2. It has no intrinsic DNA-binding activity. It recognizes the POU domains of OCT1 and OCT2. It is essential for the response of B-cells to antigens and required for the formation of germinal centers.
POU domain, class 2, transcription factor 1 (POU2F1, UniProt P14859). Transcription factor that binds to the octamer motif (5'-ATTTGCAT-3') and activates the promoters of the genes for some small nuclear RNAs (snRNA) and of genes such as those for histone H2B and immunoglobulins. Modulates transcription transactivation by NR3C1, AR and PGR (By similarity). In case of human herpes simplex virus (HSV) infection, POU2F1 forms a multiprotein-DNA complex with the viral transactivator protein VP16 and HCFC1 thereby enabling the transcription of the viral immediate early genes.

Enzyme or complex: OCT1-OBF1-DNA complex